Reaction: 2 O2 + 2 4-Benzyloxy-indole <-> 2 H2O + 4-Benzyloxy-2-(4'-benzyloxy-1',7'-dihydro-7'-oxo-6'H-indol-6'-ylidene)indolin-3-one (SABIO-RK)